Organism: Shewanella baltica (strain OS185)

Member: Phosphate acyltransferase, gene plsX (Shew185_1713), UniProt A6WM17, EC 2.3.1.274
  a fatty acyl-[ACP] + phosphate = an acyl phosphate + holo-[ACP] [RHEA:42292]
  Location: Cytoplasm
  Function: Catalyzes the reversible formation of acyl-phosphate (acyl-PO(4)) from acyl-[acyl-carrier-protein] (acyl-ACP). This enzyme utilizes acyl-ACP as fatty acyl donor, but not acyl-CoA.
  Evidence for the pathway: by sequence model
Member: Glycerol-3-phosphate acyltransferase, gene plsY (Shew185_1193), UniProt A6WKK5, EC 2.3.1.275
  an acyl phosphate + sn-glycerol 3-phosphate = a 1-acyl-sn-glycero-3-phosphate + phosphate [RHEA:34075]
  Location: Cell inner membrane; Multi-pass membrane protein
  Evidence for the pathway: by sequence model

Pathway: phospholipid metabolism (lipid metabolism) in Shewanella baltica (strain OS185).
